hydroxysqualene (cpd34385) in ModelSEED biochemistry

formula C30H50O, charge 0, mass 426.724; SMILES CC(C)=CCC/C(C)=C/CC/C(C)=C/C[C@@H](O)/C=C(\C)CC/C=C(\C)CCC=C(C)C; InChIKey IBTBZLYRNUPSAW-HWKIJRFISA-N

Synonyms: (12R)-hydroxysqualene; (6E,10E,12R,14E,18E)-2,6,10,15,19,23-hexamethyltetracosa-2,6,10,14,18,22-hexaen-12-ol

MetaCyc CPD-18508; ChEBI 88123

Formed in:
- H2O + Presqualene diphosphate <=> PPi + hydroxysqualene (rxn45829, EC 4.2.3.156)
- H2O + presqualene diphosphate <=> PPi + hydroxysqualene (rxn52537)
Consumed in:
- FADH2 + hydroxysqualene => H2O + FAD + Supraene (rxn43624, EC 1.17.8.1)